Organism: Homo sapiens
Source: DIANA-TarBase

Experimentally supported targets (462):
AAK1, ABCC1, ABCF2, ABI2, AC092835.2, ACE, ACO1, ACVRL1, ADAM9, ADAMTS9, ADGRL4, ADI1, ADNP, ADNP2, AFAP1L1, AHCY, AHNAK, AHRR, AKAP12, ALKBH5, AMMECR1L, AMOTL1, ANKHD1-EIF4EBP3, ANKRD1, ANKRD40,
ANKRD52, ANPEP, AP2B1, APEX1, APH1A, APLN, AQP1, ARAP3, ARF3, ARFGEF2, ARHGAP23, ARHGAP35, ARID1B, ARNT2, ARPP19, ASPM, ASXL1, ATG13, ATP13A3, ATP8B1, ATRX, ATXN7L3B, B3GNT5, BAG6, BAP1,
BASP1, BCAP31, BCAT1, BCL10, BLOC1S5-TXNDC5, BMX, BYSL, CAB39, CAD, CALU, CAPRIN2, CARD10, CAV1, CC2D1B, CD63, CDH13, CGGBP1, CHAF1A, CHCHD2, CHRAC1, CIRBP, CIT, CITED2, CKAP2, CLCN4,
CLTA, CLTC, CMPK1, CMSS1, CNN3, CNOT1, CNRIP1, COASY, COPS8, CPSF4, CPSF7, CPT2, CRCP, CREB3L2, CRIM1, CSDE1, CSNK2A2, CTNNA1, CTNNBL1, CUL4B, DAG1, DCHS1, DDX18, DDX21, DDX23,
DDX42, DDX46, DEPP1, DHX38, DHX8, DIPK2B, DKC1, DMTF1, DNAJC10, DOCK9, DPYSL2, DUSP18, DUSP5, DYNC2I2, DYRK1A, ECE1, EDARADD, EDEM2, EDN1, EEF1A1, EFNA1, EFNB2, EGFR, EGR1, EIF2D,
EIF4G2, ELAC2, ELK4, EPRS1, ERH, ERI3, ESYT1, ETF1, ETNK2, EXOC7, FAM120A, FBXL19, FBXL7, FBXO11, FBXO21, FBXO42, FCHSD2, FGF5, FLI1, FLII, FN1, FOSL1, FOSL2, G3BP2, GABBR2,
GALNT10, GAS6, GBF1, GDI2, GFER, GFM1, GIGYF2, GLMP, GNA12, GNA13, GNG5, GPATCH2L, GPBP1L1, GPI, GPR108, GRN, GTF2A1, GTF2E2, GTF3C4, HAPLN3, HAS3, HECTD1, HERC1, HERC2, HHIP,
HK1, HLA-E, HSPA14, HUWE1, HYAL2, HYCC1, IER2, IGF2R, IL6ST, INTS3, INTS5, IP6K1, IREB2, IRF2BP2, IRF4, ITGA5, ITGA6, IVNS1ABP, KDM6A, KEAP1, KIF20A, KIF2A, KMT2B, KMT2C, KMT2D,
KPNA2, KPNA6, LAMB1, LAMC1, LANCL2, LARP1, LMNA, LMNB2, LRBA, LRP10, LRP8, LRRC8A, LSM2, LTA, M6PR, MACF1, MAMLD1, MAP1B, MAP2K3, MAP4K4, MARCHF6, MARCKS, MARK3, MARS1, MATR3,
MBD3, MBD6, MBOAT7, MBTPS1, MCM8, MCRS1, MED12, MED8, MEST, MGA, MMP1, MMP14, MMP2, MMRN1, MOCOS, MRPL51, MTCL2, MTX1, MYADM, MYO10, MYO9B, MYOF, NAGA, NCK2, NCKAP1,
NCOA4, NCOR1, NCSTN, NDUFA9, NEDD4L, NFIC, NOC2L, NOTCH1, NPC2, NRBP1, NRP1, NT5DC2, NUAK1, NUDCD1, NUSAP1, OAS3, OGA, PALM2AKAP2, PARK7, PARVA, PCBP1, PDCD7, PDIA3, PDIA6, PDK2,
PDLIM5, PEDS1, PEF1, PEX5, PHB1, PHLDB1, PIK3R2, PIN1, PINK1, PKN2, PLK1, PLK2, PLLP, PLOD3, PLRG1, PLS3, POLR1A, POLR2A, POLR2B, POLR2D, POMGNT1, POMT1, PPIC, PPIL1, PPM1F,
PPP1CC, PPP1R18, PPP2CB, PPP3R1, PPP5C, PRDX3, PRKDC, PRPF8, PRPS1, PRR14, PRSS23, PRXL2A, PRXL2B, PSKH1, PSMB5, PSMB7, PSMB8, PSMF1, PUF60, PURB, PXDN, QKI, RAB22A, RAB27A, RAB3B,
RALGAPB, RAN, RAPGEF2, RARB, RASAL2, RASSF2, RBBP7, REEP5, RER1, RFWD3, RILPL1, RND3, RNF213, RNF4, RNF40, RP11-20I23.1, RPL12, RTCB, S100A6, S1PR1, S1PR3, SAR1A, SASH1, SBF2, SCAMP2,
SCARB1, SDF2, SEC13, SEC14L1, SEC31A, SEC61A1, SEMA4C, SEMA6B, SERINC3, SERPINB9, SERPINE1, SF3A1, SF3B1, SFPQ, SGF29, SH2B3, SH3BP4, SHC1, SLC25A3, SLC30A5, SLC37A1, SLC38A10, SLC7A1, SLC7A5, SLFN11,
SMARCA5, SMARCB1, SMC4, SMCO4, SMS, SMTN, SNCA, SON, SPAG9, SPECC1L, SPIN4, SPTAN1, SPTBN1, SRSF5, SRSF6, SSU72, STARD13, STC2, STK11, STK24, STRAP, STRN, STX3, SUPT6H, SYNE2,
SYNPO, SZRD1, TACC1, TAF15, TAOK1, TAP1, TARS1, TBC1D16, TBC1D4, TFDP1, TGIF1, THOC5, TIE1, TIMM44, TIMM50, TJP1, TJP2, TM9SF1, TMEM106C, TNFAIP1, TNS2, TOP2A, TOP2B, TPGS2, TPM3,
TRAF7, TRAPPC10, TRIM47, TRIP12, TRIR, TSC22D4, TSPAN3, TTYH3, TXLNA, TYK2, U2AF2, UBAP2L, UBE2E1, UBE4B, UBR4, UPF1, UQCRC2, URI1, USP22, USP32, VCP, VMA21, VPS13D, WAC, WAPL,
WASF2, WDFY3, WDR45B, WNK1, XBP1, YAP1, ZDHHC8, ZER1, ZMYM4, ZNF423, ZNF521, ZSWIM8

microRNA: hsa-miR-181a-2-3p
